A compound

[Properties]
Formula: C16H22OSi2
Exact mass: 286.1209
Mol weight: 286.5163

This compound is 1,3-Diphenyltetramethyldisiloxane.
KEGG compound C14251
Also called: 1,1,3,3-Tetramethyl-1,3-diphenyldisiloxane

[Cross-references]
CAS: 56-33-7
PubChem: 7847061
ChEBI: 34061
NIKKAJI: J87.551A
